Organism: Rattus norvegicus
Source: PhosphoSitePlus regulatory sites

Modified sites with a known effect (1):
- S9 phosphorylation: STICPPPsPAVAKTE | function: protein degradation; ubiquitination | process: autophagy, inhibited | PMID 37353944

Protein: RGD1359108 (C9orf72, member of C9orf72-SMCR8 complex)
UniProt: Q66HC3
